L-tryptophan degradation III (eukaryotic)

Organism: Saccharomyces cerevisiae S288C
Source: YeastPathways SGD 22.5

Identifier: TRYPTOPHAN-DEGRADATION-1
Synonyms: the kynurenine pathway
Pathway class: L-tryptophan Degradation
Sub-pathways: NAD biosynthesis from 2-amino-3-carboxymuconate semialdehyde; L-tryptophan degradation to 2-amino-3-carboxymuconate semialdehyde
References: PMID 12062417

Steps:
[L-tryptophan degradation to 2-amino-3-carboxymuconate semialdehyde]
1. L-tryptophan + oxygen => N-formylkynurenine (EC 1.13.11.11, 1.13.11.52; RXN-8665)
   enzyme: tryptophan 2,3-dioxygenase, encoded by BNA2 (YJR078W); evidence: computational, PMID 12062417
2. H2O + N-formylkynurenine => L-kynurenine + formate + H+ (EC 3.5.1.9; ARYLFORMAMIDASE-RXN)
   enzyme: Arylformamidase, encoded by BNA7 (YDR428C)
   enzyme: arylformamidase, encoded by BNA3 (YJL060W); evidence: computational, PMID 12062417
3. L-kynurenine + oxygen + NADPH + H+ => H2O + NADP+ + 3-hydroxy-L-kynurenine (EC 1.14.13.9; KYNURENINE-3-MONOOXYGENASE-RXN)
   enzyme: kynurenine 3-monooxygenase, encoded by BNA4 (YBL098W); evidence: computational, PMID 12062417
4. 3-hydroxy-L-kynurenine + H2O => H+ + 3-hydroxyanthranilate + L-alanine (EC 3.7.1.3; 3-HYDROXY-KYNURENINASE-RXN)
   enzyme: kynureninase, encoded by BNA5 (YLR231C); evidence: experimental, PMID 12062417
5. oxygen + 3-hydroxyanthranilate => aminocarboxymuconate semialdehyde (EC 1.13.11.6; 1.13.11.6-RXN)
   enzyme: 3-hydroxyanthranilate 3,4-dioxygenase, encoded by BNA1 (YJR025C); evidence: experimental, PMID 9539135
[NAD biosynthesis from 2-amino-3-carboxymuconate semialdehyde]
6. aminocarboxymuconate semialdehyde => quinolinate + H2O + H+ (RXN-5721; spontaneous)
7. 5-phospho-α-D-ribose 1-diphosphate + quinolinate + 2 H+ => CO2 + diphosphate + β-nicotinate D-ribonucleotide (EC 2.4.2.19; QUINOPRIBOTRANS-RXN)
   enzyme: quinolinate phosphoribosyl transferase (decarboxylating), encoded by BNA6 (YFR047C); evidence: experimental, PMID 12062417
8. β-nicotinate D-ribonucleotide + ATP + H+ => diphosphate + nicotinate adenine dinucleotide (EC 2.7.7.18; NICONUCADENYLYLTRAN-RXN)
   enzyme: nicotinate nucleotide adenylyltransferase, encoded by NMA2 (YGR010W)
   enzyme: nicotinate nucleotide adenylyltransferase, encoded by NMA1 (YLR328W); activated by Ni2+; inhibited by Hg2+; Km β-nicotinate D-ribonucleotide 5000 µM, ATP 110 µM; evidence: experimental, PMID 3013296
9. ATP + nicotinate adenine dinucleotide + L-glutamine + H2O => H+ + L-glutamate + AMP + diphosphate + NAD+ (EC 6.3.5.1; NAD-SYNTH-GLN-RXN)
   enzyme: glutamine-dependent NAD synthase, encoded by QNS1 (YHR074W); evidence: experimental, PMID 4340699. Note: The glutamine-dependent NAD synthetase was purified to homogeneity from Saccharomyces cerevisiea and characterized in terms of physico-chemical and kinetic properties [PMID 4340699].

Genes (10): BNA2, BNA7, BNA3, BNA4, BNA5, BNA1, BNA6, NMA2, NMA1, QNS1
